Automatic matches of the figure's words to Homo sapiens gene names (unchecked): AKT2, TGFBR2, EGFR, PSMB5, HDAC1

Caption: Directional pathway satisfying TIM of Table .
Paper: Inference of dynamic biological networks based on responses to drug perturbations. Noah Berlow, et al. EURASIP J Bioinform Syst Biol. 2014 Dec;2014:14. PMC5270455, F14
Pathway figure: Directional pathway satisfying TIM of Table
